EC 3.2.1.132: chitosanase (BRENDA) (part 7 of 7)
Reaction: Endohydrolysis of beta-(1->4)-linkages between D-glucosamine residues in a partly acetylated chitosan

Sheng, J.; Ji, X.; Zheng, Y.; Wang, Z.; Sun, M. Improvement in the thermostability of chitosanase from Bacillus ehimensis by introducing artificial disulfide bonds (2016), Biotechnol. Lett., 38, 1809-1815 .
Organisms: Paenibacillus ehimensis
Protein: O24825
Substrates and products: chitosan + H2O -> ?
KM: 4.8 mM for chitosan (40°C, pH not specified in the publication, mutant enzyme A207C/L286C, calculated as micromol reducing sugar liberated from chitosan); 4.9 mM for chitosan (40°C, pH not specified in the publication, wild-type enzyme, calculated as micromol reducing sugar liberated from chitosan)
kcat: 2.5 s-1 for chitosan (40°C, pH not specified in the publication, wild-type enzyme, calculated as micromol reducing sugar liberated from chitosan); 4.9 s-1 for chitosan (40°C, pH not specified in the publication, mutant enzyme A207C/L286C, calculated as micromol reducing sugar liberated from chitosan)
kcat/KM: 0.52 mM-1 s-1 for chitosan (40°C, pH not specified in the publication, wild-type enzyme, calculated as micromol reducing sugar liberated from chitosan); 1.03 mM-1 s-1 for chitosan (40°C, pH not specified in the publication, mutant enzyme A207C/L286C, calculated as micromol reducing sugar liberated from chitosan)
Variants: A207C/L286C (mutant enzyme has a longer half-life at 50°C (from 10.5 to 69.3 min) and a 200% higher catalytic efficiency (Kcat/Km) than that of the wild-type enzyme); G113C/D116C (at 50°C the wild-type shows less than 37% of the initial activity after 30 min, mutant enzyme G113C/D116C retains 62.0% of its initial activity)
Thermal stability: 50 °C (30 min, wild-type shows less than 37% of the initial activity, mutant enzyme G113C/D116C retains 62.0% of its initial activity, mutant enzyme A207C//L286C retains 81.0% of its initial activity)
Names used: chitosanase EAG1

Han, Y.; Gao, P.; Yu, W.; Lu, X. Thermostability enhancement of chitosanase CsnA by fusion a family 5 carbohydrate-binding module (2017), Biotechnol. Lett., 39, 1895-1901 .
Organisms: Renibacterium sp. QD1
Substrates and products: chitosan + H2O -> ? (colloidal chitosan)
Metals and ions: Mn2+ (1 mM, 1.5fold activation of fusion protein of Renibacterium sp. QD1 chitosanase CsnA and the carbohydrate binding module BgCBM5 from Burkholderia gladioli (CsnA-CBM5), 1.9fold activation of wild-type enzyme)
Inhibitors (-): Al3+ (1 mM, 86.5% inhibition of fusion protein of Renibacterium sp. QD1 chitosanase CsnA and the carbohydrate binding module BgCBM5 from Burkholderia gladioli (CsnA-CBM5). 1 mM, 87% inhibition of wild-type enzyme); Cu2+ (1 mM, complete inhibition of fusion protein of Renibacterium sp. QD1 chitosanase CsnA and the carbohydrate binding module BgCBM5 from Burkholderia gladioli (CsnA-CBM5) and of wild-type enzyme); Fe3+ (1 mM, 11% inhibition of fusion protein of Renibacterium sp. QD1 chitosanase CsnA and the carbohydrate binding module BgCBM5 from Burkholderia gladioli (CsnA-CBM5). 1 mM, 13% inhibition of wild-type enzyme); Ni2+ (1 mM, 22% inhibition of fusion protein of Renibacterium sp. QD1 chitosanase CsnA and the carbohydrate binding module BgCBM5 from Burkholderia gladioli (CsnA-CBM5). 1 mM,10% inhibition of wild-type enzyme)
KM: for chitosan (KM-value: 31.5 g/l, fusion protein of Renibacterium sp. QD1 chitosanase CsnA and the carbohydrate binding module AoCBM35 from Amycolatopsis orientalis (CsnA-CBM35), pH 5.6, 55°C); for chitosan (KM-value: 42 g/l, fusion protein of Renibacterium sp. QD1 chitosanase CsnA and the carbohydrate binding module PfCBM32-2 from Paenibacillus fukuinensis (CsnA-CBM32-2), pH 5.6, 55°C); for chitosan (KM-value: 43 g/l, fusion protein of Renibacterium sp. QD1 chitosanase CsnA and the carbohydrate binding module BgCBM5 from Burkholderia gladioli (CsnA-CBM5), pH 5.6, 55°C); for chitosan (KM-value: 69 g/l, wild-type enzyme, pH 5.6, 55°C)
kcat: 20800 s-1 for chitosan (fusion protein of Renibacterium sp. QD1 chitosanase CsnA and the carbohydrate binding module AoCBM35 from Amycolatopsis orientalis (CsnA-CBM35), pH 5.6, 55°C); 30100 s-1 for chitosan (fusion protein of Renibacterium sp. QD1 chitosanase CsnA and the carbohydrate binding module PfCBM32-2 from Paenibacillus fukuinensis (CsnA-CBM32-2), pH 5.6, 55°C); 64400 s-1 for chitosan (fusion protein of Renibacterium sp. QD1 chitosanase CsnA and the carbohydrate binding module BgCBM5 from Burkholderia gladioli (CsnA-CBM5), pH 5.6, 55°C); 72000 s-1 for chitosan (wild-type enzyme, pH 5.6, 55°C)
Variants: the fusion protein of Renibacterium sp. QD1 chitosanase CsnA and the carbohydrate binding module BgCBM5 from Burkholderia gladioli (CsnA-CBM5) exhibits higher chitosan binding capacity and catalytic activity than wild-type enzyme. The fusion of BgCBM5 significantly improves the thermostability of citosanase CsnA
pH optimum: 5.6 (wild-type enzyme, fusion protein of Renibacterium sp. QD1 chitosanase CsnA and the carbohydrate binding module BgCBM5 from Burkholderia gladioli (CsnA-CBM5), fusion protein of Renibacterium sp. QD1 chitosanase CsnA and the carbohydrate binding module PfCBM32-2 from Paenibacillus fukuinensis (CsnA-CBM32-2) and fusion protein of Renibacterium sp. QD1 chitosanase CsnA and the carbohydrate binding module AoCBM35 from Amycolatopsis orientalis (CsnA-CBM35))
Temperature optimum: 50 °C (wild-type enzyme and fusion protein of Renibacterium sp. QD1 chitosanase CsnA and the carbohydrate binding module AoCBM35 from Amycolatopsis orientalis (CsnA-CBM35)); 55 °C (fusion protein of Renibacterium sp. QD1 chitosanase CsnA and the carbohydrate binding module BgCBM5 from Burkholderia gladioli (CsnA-CBM5), fusion protein of Renibacterium sp. QD1 chitosanase CsnA and the carbohydrate binding module PfCBM32-2 from Paenibacillus fukuinensis (CsnA-CBM32-2))
Thermal stability: 48.9 °C (T50-value, wild-type enzyme); 57.8 °C (T50-value, fusion protein of Renibacterium sp. QD1 chitosanase CsnA and the carbohydrate binding module BgCBM5 from Burkholderia gladioli (CsnA-CBM5)); 65 °C (1 h, wild-type enzyme and fusion protein of Renibacterium sp. QD1 chitosanase CsnA and the carbohydrate binding module BgCBM5 from Burkholderia gladioli (CsnA-CBM5) retain 37% activity. Complete loss of activity of fusion protein of Renibacterium sp. QD1 chitosanase CsnA and the carbohydrate binding module PfCBM32-2 from Paenibacillus fukuinensis (CsnA-CBM32-2) and fusion protein of Renibacterium sp. QD1 chitosanase CsnA and the carbohydrate binding module AoCBM35 from Amycolatopsis orientalis (CsnA-CBM35))
Cloning: expression in Escherichia coli BL21(DE3)
Application: industry (the fusion protein of Renibacterium sp. QD1 chitosanase CsnA and the carbohydrate binding module BgCBM5 from Burkholderia gladioli (CsnA-CBM5) exhibits higher chitosan binding capacity and catalytic activity than wild-type enzyme and improved thermostability. The hybrid enzyme is a useful candidate for industrial application)
Names used: chitosanase CsnA

Qin, Z.; Chen, Q.; Lin, S.; Luo, S.; Qiu, Y.; Zhao, L. Expression and characterization of a novel cold-adapted chitosanase suitable for chitooligosaccharides controllable preparation (2018), Food Chem., 253, 139-147 .
Organisms: Gynuella sunshinyii, Gynuella sunshinyii YC6258
Protein: A0A0C5VFC0 [Gynuella sunshinyii, Gynuella sunshinyii YC6258]
Substrates and products: chitosan + H2O -> chitobiose + chitotriose + chitotetraose + chitopentaose + chitohexaose + chitoheptaose (the enzyme is an endo-type chitosanase, which cannot cleave the beta-1,4 linkage in (GlcN)2. The enzyme forms (GlcN)2 to (GlcN)7 as the main products after 30 min in the mild reaction condition. The hydrolytic products after 2 h incubation are mainly (GlcN)2, (GlcN)3, (GlcN)4 and a small quantity of (GlcN)5. There are only (GlcN)2 and (GlcN)3 detected after 6 h reaction) [Gynuella sunshinyii, Gynuella sunshinyii YC6258]
KM: for chitosan (Km-value: 1.97 mg/ml, 30°C, pH 5.5) [Gynuella sunshinyii]
Subunits: monomer (1 * 28000, SDS-PAGE) [Gynuella sunshinyii]
Molecular weight: 28000 Da (SDS-PAGE) [Gynuella sunshinyii]; 29150 Da (MALDI-TOF MS) [Gynuella sunshinyii]; 29700 Da (calculated from sequence) [Gynuella sunshinyii]
pH optimum: 5.5 [Gynuella sunshinyii]
pH range: 4.5-7 (pH 4.5: about 50% of maximal activity, pH 7.0: about 50% of maximal activity) [Gynuella sunshinyii]
Temperature optimum: 30 °C [Gynuella sunshinyii]
Temperature range: 15-40 °C (15°C: about 70% of maximal activity, 45°C: about 50% of maximal activity) [Gynuella sunshinyii]
pI: 4.84 (calculated from sequence) [Gynuella sunshinyii]
Thermal stability: 35 °C (stable up to 35°C) [Gynuella sunshinyii]
Cloning: heterologously expressed in Escherichia coli BL21 (DE3) [Gynuella sunshinyii]
Names used: GsCsn46A [Gynuella sunshinyii]

Han, Y.; Yu, R.; Gao, P.; Lu, X.; Yu, W. The hydrogen-bond network around Glu160 contributes to the structural stability of chitosanase CsnA from Renibacterium sp. QD1 (2018), Int. J. Biol. Macromol., 109, 880-887 .
Organisms: Renibacterium sp. QD1
Substrates and products: chitosan + H2O -> ?
Specific activity: 250.87 µmol/min/mg (pH 5.6, 55°C, mutant enzyme K163A); 261.73 µmol/min/mg (pH 5.6, 55°C, mutant enzyme E160A); 283.93 µmol/min/mg (pH 5.6, 55°C, mutant enzyme E160Q); 328.05 µmol/min/mg (pH 5.6, 55°C, mutant enzyme T114A); 335.07 µmol/min/mg (pH 5.6, 55°C, wild-type enzyme)
Variants: E160A (mutant enzyme with decreased thermal stability and reduced specific activity); E160Q (mutant enzyme with decreased thermal stability and reduced specific activity); K163A (mutant enzyme with decreased thermal stability and reduced specific activity); T114A (mutant enzyme with decreased thermal stability and slightly reduced specific activity)
Subunits: x * 26000, SDS-PAGE
Molecular weight: 26000 Da (SDS-PAGE)
pH optimum: 5.6 (assay at)
Temperature optimum: 55 °C (assay at)
Thermal stability: 35.55 °C (Tm-value of mutant enzyme E160A); 36.02 °C (Tm-value of mutant enzyme E160Q); 37.36 °C (Tm-value of mutant enzyme T114A); 38.86 °C (Tm-value of mutant enzyme K163A); 40.36 °C (Tm-value of wild-type enzyme)
Stability: the hydrogen-bond network around Glu160 plays important roles in stabilization of the enzyme
Application: industry (the enzyme has a great potential for industrial applications due to its high yield and broad pH stability)
Names used: chitosanase CsnA

Zhang, J.; Cao, H.; Li, S.; Zhao, Y.; Wang, W.; Xu, Q.; Du, Y.; Yin, H. Characterization of a new family 75 chitosanase from Aspergillus sp. W-2 (2015), Int. J. Biol. Macromol., 81, 362-369 .
Organisms: Aspergillus sp. W-2
Protein: A0A0B5L773
Substrates and products: beta-D-GlcN-(1->4)-beta-D-GlcN-(1->4)-beta-D-GlcN-(1->4)-beta-D-GlcN-(1->4)-beta-D-GlcN-(1->4)-beta-D-GlcN + H2O -> beta-D-GlcN-(1->4)-beta-D-GlcN-(1->4)-beta-D-GlcN + beta-D-GlcN-(1->4)-beta-D-GlcN + beta-D-GlcN-(1->4)-beta-D-GlcN-(1->4)-beta-D-GlcN-(1->4)-beta-D-GlcN ((GlcN)6 is mainly hydrolyzed into two molecules of (GlcN)3, accompanied by a very small proportion of (GlcN)2 and (GlcN)4); chitosan + H2O -> chitosan oligosaccharides (the enzyme prefers to hydrolyze chitosan with high degree of deacetylation. The main products of chitiosan (92% deacetylation) are chitosan oligosaccharides with degree of polymerization (DP) ranging from 2 to 6. No activity with colloidal chitin, carboxymethylcellulose, microcrystalline cellulose, glucosan)
Metals and ions: Ca2+ (1 mM, 1.1fold activation); Mg2+ (1 mM, 1.1fold activation); Mn2+ (1 mM, 1.2fold activation)
Inhibitors (-): Cu2+ (1 mM, 90% loss of activity); Fe2+ (1 mM, 39% loss of activity); Ge2+ (1 mM, 83% loss of activity); Ni2+ (1 mM, 84% loss of activity); Zn2+ (1 mM, 75% loss of activity)
KM: for chitosan (Km-value: 7.1 mg/ml, pH 6.0, 55°C)
kcat: 0.47 s-1 for chitosan (pH 6.0, 55°C)
Molecular weight: 25148 Da (calculated from sequence)
pH optimum: 6
Temperature optimum: 55 °C
pH stability: 3-10 (1 h, the enzyme retains over 79% of its activity)
Thermal stability: 75 °C (0.5 h, 16% loss of activity. 1 h, 22% loss of activity)
Cloning: the mature CsnW2 protein is fused to His-tag at C-terminus and expressed in Pichia pastoris X-33
Application: synthesis (the enzyme can be a competitive candidate for chitosan oligosaccharide-manufacturing industry)
Names used: csnw2; endo-acting chitinase

de Araujo, N.K.; Pagnoncelli, M.G.; Pimentel, V.C.; Xavier, M.L.; Padilha, C.E.; de Macedo, G.R.; Dos Santos, E.S. Single-step purification of chitosanases from Bacillus cereus using expanded bed chromatography (2016), Int. J. Biol. Macromol., 82, 291-298 .
Organisms: Bacillus cereus, Bacillus cereus C-01
Substrates and products: chitosan + H2O -> ? [Bacillus cereus, Bacillus cereus C-01]
Metals and ions: Mn2+ (5 mM, 1.6fold activation of chitosanase A, 1.2fold activation of chitosanase B) [Bacillus cereus]
Inhibitors (-): Cu2+ (5 mM, about 40% loss of activity of chitosanase A, about 30% loss of activity of chitosanase B) [Bacillus cereus]; Fe2+ (5 mM, about 30% loss of activity of chitosanase A, about 25% loss of activity of chitosanase B) [Bacillus cereus]; Zn2+ (5 mM, about 30% loss of activity of chitosanase A, about 40% loss of activity of chitosanase B) [Bacillus cereus]
Molecular weight: 33000 Da (chitosanase A) [Bacillus cereus]; 44000 Da (chitosanase B) [Bacillus cereus]
pH optimum: 5.5 (chitosanase A) [Bacillus cereus]; 6.5 (chitosanase B) [Bacillus cereus]
Temperature optimum: 50 °C (chitosanase B) [Bacillus cereus]; 55 °C (chitosanase A) [Bacillus cereus]
Temperature range: 30-70 °C (30°C: about 45% of maximal activity, 70°C: about 40% of maximal activity, chitosanase B) [Bacillus cereus]; 40-70 °C (40°C: about 65% of maximal activity, 70°C: about 45% of maximal activity, chitosanase A) [Bacillus cereus]
pH stability: 5.5-7.5 (chitosanase B) [Bacillus cereus]; 5.5-8 (chitosanase A) [Bacillus cereus]
Thermal stability: 30-60 °C (stable at, chitosanase A and chitosanase B) [Bacillus cereus]
Names used: Chit A [Bacillus cereus]; Chit B [Bacillus cereus]

Sun, H.; Mao, X.; Guo, N.; Zhao, L.; Cao, R.; Liu, Q. Discovery and characterization of a novel chitosanase from Paenibacillus dendritiformis by phylogeny-based enzymatic product specificity prediction (2018), J. Agric. Food Chem., 66, 4645-4651 .
Organisms: Paenibacillus dendritiformis
Protein: A0A2W4GVN6
Substrates and products: chitosan + H2O -> beta-D-GlcN-(1->4)-beta-D-GlcN + ? (colloidal chitosan, endotype cleavage pattern and hydrolysis of chitosan to yield (GlcN)2 as the major product); the enzyme is not active toward colloidal chitin or carboxymethyl cellulose
Subunits: x * 31000, SDS-PAGE
Molecular weight: 31000 Da (SDS-PAGE)
pH optimum: 7
pH range: 4-7.5 (pH 4.0: about 50% of maximal activity, pH 7.5: about 40% of maximal activity)
Temperature optimum: 45 °C
Temperature range: 20-55 °C (20°C: about 75% of maximal activity, 55°C: about 70% of maximal activity)
pH stability: 6-7 (stable)
Thermal stability: 60 °C (30 min, 90% loss of activity)
Cloning: expressed in Escherichia coli BL21 (DE3)
Application: synthesis (the enzyme is a good candidate for production of beta-D-GlcN-(1->4)-beta-D-GlcN)
Names used: Csn-PD

Li, H.; Fei, Z.; Gong, J.; Yang, T.; Xu, Z.; Shi, J. Screening and characterization of a highly active chitosanase based on metagenomic technology (2015), J. Mol. Catal. B, 111, 29-35 .
Organisms: uncultured bacterium
Protein: A0A0A7RCI7
Substrates and products: chitosan + H2O -> beta-D-GlcN-(1->4)-beta-D-GlcN-(1->4)-beta-D-GlcN + beta-D-GlcN-(1->4)-beta-D-GlcN-(1->4)-beta-D-GlcN-(1->4)-beta-D-GlcN + beta-D-GlcN-(1->4)-beta-D-GlcN-(1->4)-beta-D-GlcN-(1->4)-beta-D-GlcN-(1->4)-beta-D-GlcN (beta-D-GlcN-(1->4)-beta-D-GlcN-(1->4)-beta-D-GlcN, (GlcN)4 and (GlcN)5 are the major products)
Metals and ions: Mn2+ (5 mM, activity is improved by 8.60%); Sr2+ (5 mM, activity is improved by 3.33%)
Activators (+): Triton X-100 (1.0% v/v, 1.35fold increase in activity); Triton X-114 (1.0% v/v, 1.38fold increase in activity); Tween 40 (1.0% v/v, 1.85fold increase in activity); Tween 80 (1.0% v/v, 1.29fold increase in activity)
Inhibitors (-): Ag+ (5 mM, complete inhibition); Al3+ (5 mM, complete inhibition); Ba2+ (5 mM, 38% loss of activity); Co2+ (5 mM, 61% loss of activity); Cu2+ (5 mM, complete inhibition); EDTA (5 mM, 34% loss of activity); Fe2+ (5 mM, complete inhibition); Fe3+ (5 mM, complete inhibition); K+ (5 mM, 50% loss of activity); La3+ (5 mM, complete inhibition); Li+ (5 mM, 37% loss of activity); Mg2+ (5 mM, 46% loss of activity); Ni2+ (5 mM, complete inhibition); Pb2+ (5 mM, complete inhibition); PMSF (5 mM, 54% loss of activity); Rb+ (5 mM, 42% loss of activity); SDS (1.0% v/v, complete inhibition); Sn2+ (5 mM, 64% loss of activity); Zn2+ (5 mM, complete inhibition)
Molecular weight: 31000 Da (calculated from sequence, SDS-PAGE)
pH optimum: 6
pH range: 4.5-6.5 (pH 4.5: about 50% of maximal activity, pH 6.5: about 60% of maximal activity)
Temperature optimum: 55 °C
Temperature range: 35-60 °C (35°C: about 30% of maximal activity, 60°C: about 50% of maximal activity)
Thermal stability: 50 °C (half-life: 20 h); 55 °C (half-life: 20 h); 60 °C (half-life: 30 min)

de Araujo, N.K.; Pimentel, V.C.; da Silva, N.M.; de Araujo Padilha, C.E.; de Macedo, G.R.; Dos Santos, E.S. Recovery and purification of chitosanase produced by Bacillus cereus using expanded bed adsorption and central composite design (2016), J. Sep. Sci., 39, 709-716 .
Organisms: Bacillus cereus, Bacillus cereus C-01
Substrates and products: chitosan + H2O -> ? [Bacillus cereus, Bacillus cereus C-01]
Purification: a one-step purification process using expanded bed adsorption followed by statistical optimization and validation is performed [Bacillus cereus]

Doan, C.T.; Tran, T.N.; Nguyen, V.B.; Nguyen, A.D.; Wang, S.L. Production of a thermostable chitosanase from shrimp heads via Paenibacillus mucilaginosus TKU032 conversion and its application in the preparation of bioactive chitosan oligosaccharides (2019), Mar. Drugs, 17, 217.
Organisms: Paenibacillus mucilaginosus, Paenibacillus mucilaginosus TKU032
Substrates and products: cellulose + H2O -> ? [Paenibacillus mucilaginosus, Paenibacillus mucilaginosus TKU032]; chitin + H2O -> ? [Paenibacillus mucilaginosus, Paenibacillus mucilaginosus TKU032]; chitosan + H2O -> ? (excellent activity on colloidal chitosan (338.74%), followed by chitosan powder (185.38%)) [Paenibacillus mucilaginosus, Paenibacillus mucilaginosus TKU032]; no activity with 4-nitrophenyl-N-acetyl-beta-D-glucosaminide [Paenibacillus mucilaginosus, Paenibacillus mucilaginosus TKU032]
Inhibitors (-): Ba2+ (5 mM, 38% loss of activity) [Paenibacillus mucilaginosus]; Ca2+ (5 mM, 23% loss of activity) [Paenibacillus mucilaginosus]; Cu2+ (5 mM, 26% loss of activity) [Paenibacillus mucilaginosus]; EDTA (5 mM, 16% loss of activity) [Paenibacillus mucilaginosus]; Fe2+ (5 mM, 36% loss of activity) [Paenibacillus mucilaginosus]; Mg2+ (5 mM, 16% loss of activity) [Paenibacillus mucilaginosus]; Na+ (5 mM, 8% loss of activity) [Paenibacillus mucilaginosus]; Zn2+ (5 mM, 23% loss of activity) [Paenibacillus mucilaginosus]
Specific activity: 6.03 µmol/min/mg (pH 7, 37°C) [Paenibacillus mucilaginosus]
Source tissue: culture condition (medium containing shrimp heads as the sole carbon and nitrogen source) [Paenibacillus mucilaginosus]
Subunits: x * 59000, SDS-PAGE [Paenibacillus mucilaginosus]
Molecular weight: 59000 Da (SDS-PAGE) [Paenibacillus mucilaginosus]
pH optimum: 6 [Paenibacillus mucilaginosus]
pH range: 4-9 (pH 4.0: about 75% of maximal activity, pH 9.0: about 50% of maximal activity) [Paenibacillus mucilaginosus]
Temperature optimum: 70 °C [Paenibacillus mucilaginosus]
Temperature range: 50-100 °C (50°C: about 50% of maximal activity, 100°C: about 40% of maximal activity) [Paenibacillus mucilaginosus]
pH stability: 4 (30 min, below pH 4 activity disappears completely) [Paenibacillus mucilaginosus]; 4-8 (30 min, over 80% of activity is retained) [Paenibacillus mucilaginosus]; 9 (30 min, 50% of the activity is retained) [Paenibacillus mucilaginosus]
Application: food industry (chitosanase from Paenibacillus mucilaginosus TKU032 may have potential applications in production of bioactive chitosan oligosaccharides for the food and pharmaceutical industries) [Paenibacillus mucilaginosus]; pharmacology (chitosanase from Paenibacillus mucilaginosus TKU032 may have potential applications in production of bioactive chitosan oligosaccharides for the food and pharmaceutical industries) [Paenibacillus mucilaginosus]
Names used: TKU032 chitosanase [Paenibacillus mucilaginosus]

Song, Y.S.; Seo, D.J.; Jung, W.J. Characterization and antifungal activity of chitosanase produced by Pedobacter sp. PR-M6 (2019), Microb. Pathog., 129, 277-283 .
Organisms: Pedobacter sp. PR-M6
Substrates and products: (GlcN)7 + H2O -> beta-D-GlcN-(1->4)-beta-D-GlcN + beta-D-GlcN-(1->4)-beta-D-GlcN-(1->4)-beta-D-GlcN + beta-D-GlcN-(1->4)-beta-D-GlcN-(1->4)-beta-D-GlcN-(1->4)-beta-D-GlcN + beta-D-GlcN-(1->4)-beta-D-GlcN-(1->4)-beta-D-GlcN-(1->4)-beta-D-GlcN-(1->4)-beta-D-GlcN; beta-D-GlcN-(1->4)-beta-D-GlcN-(1->4)-beta-D-GlcN-(1->4)-beta-D-GlcN-(1->4)-beta-D-GlcN + H2O -> beta-D-GlcN-(1->4)-beta-D-GlcN + beta-D-GlcN-(1->4)-beta-D-GlcN-(1->4)-beta-D-GlcN; beta-D-GlcN-(1->4)-beta-D-GlcN-(1->4)-beta-D-GlcN-(1->4)-beta-D-GlcN-(1->4)-beta-D-GlcN-(1->4)-beta-D-GlcN + H2O -> beta-D-GlcN-(1->4)-beta-D-GlcN + beta-D-GlcN-(1->4)-beta-D-GlcN-(1->4)-beta-D-GlcN + beta-D-GlcN-(1->4)-beta-D-GlcN-(1->4)-beta-D-GlcN-(1->4)-beta-D-GlcN; chitosan + H2O -> ?
Temperature optimum: 60 °C
Application: agriculture (oligochitosan produced with Pedobacter sp. PR-M6 chitosanase is a potential agents for an antifungal activity against phytopathogens in field)

Zhou, Y.; Chen, X.; Li, X.; Han, Y.; Wang, Y.; Yao, R.; Li, S. Purification and characterization of a new cold-adapted and thermo-tolerant chitosanase from marine bacterium Pseudoalteromonas sp. SY39 (2019), Molecules, 24, 183.
Organisms: Pseudoalteromonas sp. SY39
Substrates and products: chitosan + H2O -> chitobiose + chitooligosaccharides (chitodisaccharide is the main product (69.9% of the total product))
Metals and ions: CaCl2 (1 mM, 1.2fold activation); KCl (1 mM, 1.2fold activation); MgSO4 (1 mM, 1.1fold activation); NaCl (addition of 0.001-0.5M NaCl increases the CsnM activity to 128% to 151%)
Inhibitors (-): AlCl3 (1 mM, 91% loss of activity); CoCl2 (1 mM, 28% loss of activity); CuSO4 (1 mM, 86% loss of activity); EDTA (1 mM, 35% loss of activity); FeCl3 (1 mM, 90% loss of activity); FeSO4 (1 mM, 30% loss of activity); ethanol, isopropanol and dimethyl sulfoxide (5 mM -100 mM) have no effect in activity; NiCl2 (1 mM, 26% loss of activity); SDS (1 mM, 46% loss of activity); ZnCl2 (1 mM, 64% loss of activity)
Subunits: x * 28000, SDS-PAGE
Molecular weight: 28000 Da (SDS-PAGE)
pH optimum: 5.9 (sodium acetate buffer)
pH range: 5-6.3 (pH 5.0: about 70% of maximal activity, pH 6.3: about 60% of maximal activity)
Temperature optimum: 40 °C
Temperature range: 15-50 °C (15°C: 49% of maximal activity, 45°C: 96% of maximal activity, 50°C: about 45% of maximal activity)
pH stability: 5.8-7.9 (the enzyme retains over 80% of its original activity after incubation at pH ranging from 5.83 to 7.92 at 4°C for 24 h)
Thermal stability: 30 °C (1 h, enzyme retains 25.4% of its initial activity); 40 °C (1 h, enzyme retains 15.8% of its initial activity); 100 °C (the enzyme recovers 95.2%, 89.1% and 88.1% of its initial activity after boiling for 5, 10 and 20 min, respectively)
Names used: CsnM

Weikert, T.; Niehues, A.; Cord-Landwehr, S.; Hellmann, M.J.; Moerschbacher, B.M. Reassessment of chitosanase substrate specificities and classification (2017), Nat. Commun., 8, 1698 .
Organisms: Bacillus sp. No.7-M, Niallia circulans, Niallia circulans MH-K1, Streptomyces sp. N174
Protein: csn (P33673) [Niallia circulans, Niallia circulans MH-K1]; csn (P33665) [Streptomyces sp. N174]
Substrates and products: chitosan + H2O -> ? (a chitosanase classification system is suggested which is based on specificities and preferences of subsites (-2) to (+2)) [Niallia circulans, Streptomyces sp. N174, Bacillus sp. No.7-M, Niallia circulans MH-K1]
Cloning: expressed in Escherichia coli [Niallia circulans, Streptomyces sp. N174, Bacillus sp. No.7-M]
Application: synthesis (chitosanases can be used to produce partially acetylated chitosan oligosaccharides for different applications) [Niallia circulans, Streptomyces sp. N174, Bacillus sp. No.7-M]
Names used: CSN-174 [Streptomyces sp. N174]; CSN-7M [Bacillus sp. No.7-M]; CSNMHKI [Niallia circulans]

Chang, C.T.; Lin, Y.L.; Lu, S.W.; Huang, C.W.; Wang, Y.T.; Chung, Y.C. Characterization of a chitosanase from Jelly Fig (Ficus awkeotsang Makino) latex and its application in the production of water-soluble low molecular weight chitosans (2016), PLoS ONE, 11, e0150490 .
Organisms: Ficus pumila var. awkeotsang
Substrates and products: aminoethyl chitosan + H2O -> aminoethyl low molecular weight chitosan + ? (average molecular weight of aminoethyl low molecular weight chitosan is 8.89 kDa); carboxymethyl chitosan + H2O -> carboxymethyl low molecular weight chitosan + ? (average molecular weight of carboxymethyl low molecular weight chitosan is 11.2 kDa); chitosan + H2O -> ? (the enzyme shows activity toward chitosan polymers which exhibit various degrees of deacetylation (21-94%). It hydrolyzes 70-84% deacetylated chitosan polymers most effectively. Substrate specificity analysis indicates that the enzyme catalyzes the hydrolysis of chitin and chitosan polymers and their derivatives); ethylene glycol chitosan + H2O -> ethylene glycol low molecular weight chitosan + ? (average molecular weight of ethylene glycol low molecular weight chitosan is 11.2 kDa)
KM: for chitosan (Km-value: 0.089 mg/ml, 50°C, pH 4.5)
Source tissue: latex
Subunits: x * 20500, SDS-PAGE
Molecular weight: 20500 Da (SDS-PAGE)
pH optimum: 4.5 (substrate: chitosan)
Temperature optimum: 50 °C
pI: 3.5 (estimated by isoelectric focusing electrophoresis on Phast-Gel IEF 3-9)

Tegl, G.; Oehlknecht, C.; Vielnascher, R.; Rollett, A.; Hofinger-Horvath, A.; Kosma, P.; Guebitz, G. Cellobiohydrolases produce different oligosaccharides from chitosan (2016), Biomacromolecules, 17, 2284-2292 .
Organisms: Streptomyces griseus, Streptomyces sp.
Protein: A0A380NDK1 [Streptomyces griseus]
Natural substrates and products: chitosan + H2O -> N-acetyl-D-glucosamine + ? [Streptomyces sp., Streptomyces griseus]
Substrates and products: chitosan + H2O -> N-acetyl-D-glucosamine + ? (DA13) [Streptomyces sp., Streptomyces griseus]; comparison of activities on chitosan by cellobiohydrolases, chitosanases, and lysozyme, oligomer pattern, overview. The different enzymes produce chito-oligosaccharides (COSs) with varying acetylation, NMR spectrometric analysis. The preferred cleavage site of enzyme CSN1 is between GlcN and GlcNAc [Streptomyces griseus]; comparison of activities on chitosan by cellobiohydrolases, chitosanases, and lysozyme, oligomer pattern, overview. The different enzymes produce chito-oligosaccharides (COSs) with varying acetylation, NMR spectrometric analysis. The preferred cleavage site of enzyme CSN2 is between GlcN(Ac) and GlcN(Ac) [Streptomyces sp.]
Source tissue: commercial preparation [Streptomyces sp., Streptomyces griseus]
Subunits: x * 30000, SDS-PAGE [Streptomyces sp.]; x * 34000, SDS-PAGE [Streptomyces griseus]
pH optimum: 5.5 [Streptomyces griseus]; 6 [Streptomyces sp.]
Temperature optimum: 37 °C [Streptomyces griseus]; 50 °C [Streptomyces sp.]
Names used: chitosanase [Streptomyces sp., Streptomyces griseus]; Csn [Streptomyces griseus]; Csn1 [Streptomyces griseus]; Csn2 [Streptomyces sp.]; StrCSN1 [Streptomyces griseus]; StrCSN2 [Streptomyces sp.]

Yang, G.; Sun, H.; Cao, R.; Liu, Q.; Mao, X. Characterization of a novel glycoside hydrolase family 46 chitosanase, Csn-BAC, from Bacillus sp. MD-5 (2020), Int. J. Biol. Macromol., 146, 518-523.
Organisms: Bacillus sp. MD-5
Substrates and products: chitosan + H2O -> chitobiose + chitotriose; colloidal chitosan + H2O -> chitobiose + chitotriose; no substrate: colloidal chitin
Metals and ions: Ba2+ (1mM, 104% of the inital activity); Ca2+ (1mM, 107% of the inital activity); Co2+ (1mM, 203% of the inital activity); Cu2+ (1mM, 268% of the inital activity); Mg2+ (1mM, 101% of the inital activity); Mn2+ (1mM, 179% of the inital activity)
Inhibitors (-): EDTA (1mM, 62% of the inital activity); Ni2+ (1mM, 15% of the inital activity)
Subunits: x * 35000, SDS-PAGE
Cloning: expression in Escherichia coli

Luo, S.; Qin, Z.; Chen, Q.; Fan, L.; Jiang, L.; Zhao, L. High level production of a Bacillus amlyoliquefaciens chitosanase in Pichia pastoris suitable for chitooligosaccharides preparation (2020), Int. J. Biol. Macromol., 149, 1034-1041.
Organisms: Bacillus amyloliquefaciens
Substrates and products: chitopentaose + H2O -> chitobiose + chitotriose; chitosan + H2O -> chitobiose + chitotriose; chitotetraose + H2O -> 2 chitobiose; enzyme breaks the beta-1,4-glycosidic bonds in chitosan, whereas the beta-1,4-glycosidic bonds in chitin and cellulose cannot be hydrolyzed. Chitobiose and chitotriose are very poor substrates
Specific activity: 2380.5 µmol/min/mg (pH 6.5, 55°C)
Localisation: extracellular
Post-translational modification: glycoprotein
Subunits: x * 29000, SDS-PAGE of deglycosylated enzyme, X * 44300, SDS-PAGE of recombinant enzyme
pH optimum: 6.5 (acetate buffer)
pH range: 7 (strong decrease in activity)
pH stability: 4.5-8.5
Thermal stability: 25 °C (30 min, more than 80% residual activity)
Cloning: expression in Pichia pastoris